Complex: ESR2-SORBS3 complex
Species: Homo sapiens
Database: CORUM
Description: A focal adhesion protein, vinexin alpha, has been identified as a vinculin-binding protein that plays a key role in cell spreading and cytoskeletal organization. The estrogen receptor beta (ESR2) binds to vinexin, and the ligand (estradiol (E2)-induced transactivation function of the ESR2 is stimulated by vinexin. Interaction between vinexin alpha and ESR2 was not affected by the presence of estradiol.
Synonyms: Estrogen receptor beta-1-vinexin alpha complex
Functions: nucleus; cellular response to hormone stimulus; response to estrogen; positive regulation of DNA-templated transcription
Drugs: Using luciferase reporter gene experiments in COS-7 cells, it was shown that estradiol (E2) increases the activity of the ESR2-SORBS3 complex (PMID: 14625289).
Cell line: in vitro
Purification: gst pull down
Reference: PMID 14625289

Subunits (2):
- ESR2 (estrogen receptor 2): Estrogen receptor beta
- SORBS3 (sorbin and SH3 domain containing 3): Vinexin
